An enzyme class
Reactions measured:
- H2O + N-Acetyl-Gly-Lys methyl ester <-> Methanol + N-Acetyl-Gly-Lys
- H2O + N-Carboxybenzyloxyglycine-L-arginine thiobenzyl ester <-> Benzylthiol + N-Carboxybenzyloxyglycine-L-arginine

EC 3.4.21.41, complement subcomponent C_overbar_1r_ (SABIO-RK enzyme)
Other names: activated complement C1r; C_overbar_1r_ esterase; activated complement C1r
Class: Hydrolases > Acting on peptide bonds (peptide hydrolases) > Serine endopeptidases